Data on one enzyme class from the literature (BRENDA)

Natural substrates and products:
- NAD(P)H + nitrite + H+ -> NAD(P)+ + NH3 + H2O; Escherichia coli, Escherichia coli OR75Ch15, Neurospora crassa [Coleman 1978a, Prodouz 1981, Lafferty 1974]
- NAD(P)H + nitrite + H+ -> NAD(P)+ + NH3 + H2O (enzyme is thought to function as a detoxifying mechanism for the nitrite generated by nitrate respiration); Escherichia coli [Tyson 1997]
- NAD(P)H + nitrite + H+ -> NAD(P)+ + NH3 + H2O (functions as both an assimilatory and a dissimilatory enzyme, essential for nitrite respiration during anaerobic growth); Bacillus subtilis, Bacillus subtilis JH642 [Nakano 1998]

Substrates and products:
- NAD(P)H + NH2OH -> NAD(P)+ + NH3 + H2O; Escherichia coli, Escherichia coli OR75Ch15, Neurospora crassa, Derxia gummosa [Coleman 1978a, Coleman 1978b, Lafferty 1974, Wang 1986]
- NAD(P)H + NH2OH -> NAD(P)+ + NH3 + H2O (NADPH is preferred); Neurospora crassa [Greenbaum 1978]
- NAD(P)H + nitrite + H+ -> NAD(P)+ + NH3 + H2O; Escherichia coli, Staphylococcus carnosus, Escherichia coli W3110 / ATCC 27325, Campylobacter jejuni, Campylobacter jejuni NCTC 11168 [Coleman 1978b, Neubauer 1996, Sar 2005, Pittman 2007]
- NAD(P)H + nitrite + H+ -> NAD(P)+ + NH3 + H2O (NADH is preferred); Neurospora crassa [Nicholas 1960]
- NAD(P)H + nitrite + H+ -> NAD(P)+ + NH3 + H2O (NADH is preferred, S2O42- can act as electron donor, methyl viologen as electron carrier); Azotobacter chroococcum [Vega 1973]
- NAD(P)H + nitrite + H+ -> NAD(P)+ + NH3 + H2O (NADH is preferred, reduced benzyl viologen or methyl viologen can act as artificial electron donors); Derxia gummosa [Wang 1986]
- NAD(P)H + nitrite + H+ -> NAD(P)+ + NH3 + H2O (NADPH is preferred); Neurospora crassa [Greenbaum 1978]
- NAD(P)H + nitrite + H+ -> NAD(P)+ + NH3 + H2O (enzyme can utilize NAD(P)H and methyl viologen as electron donors, NADPH is more effective than NADH); Cyberlindnera jadinii [Sengupta 1997]
- NAD(P)H + nitrite + H+ -> NAD(P)+ + NH3 + H2O (much lower activity in cell extracts with NADPH); Bacillus subtilis, Bacillus subtilis JH642 [Nakano 1998]
- NAD(P)H + nitrite + H+ -> NAD(P)+ + NH3 + H2O (specific for NADH); Escherichia coli, Escherichia coli Bn [Lazzarini 1961]
- NAD(P)H + nitrite + H+ -> NAD(P)+ + NH3 + H2O (specific for NADPH, can utilize reduced benzyl or methyl viologen as electron donor); [Candida] nitratophila [Hatefi 1976]
- nitrite + NADH + H+ <=> NH3 + NAD+ + H2O; Escherichia coli, Azotobacter chroococcum, Derxia gummosa [Coleman 1978b, Vega 1973, Wang 1986]
- nitrite + reduced benzyl viologen -> ammonium hydroxide + H2O + benzyl viologen; Bradyrhizobium sp., Campylobacter jejuni, Campylobacter jejuni NCTC 11168 [Polcyn 2003, Pittman 2007]
- nitrite + reduced methyl viologen -> NH3 + oxidized methyl viologen + H2O; Rhizobium etli, Rhizobium etli CFN 42 [Bueno 2005]

Cofactors:
- FMN has no effect; Azotobacter chroococcum [Vega 1973]
- heme is not detectable; Escherichia coli [Coleman 1978a]
- benzyl viologen; Bradyrhizobium sp. [Polcyn 2003]
- FAD (addition increases activity); Cyberlindnera jadinii [Sengupta 1997]
- FAD (exogenously added FAD is required for activity in vitro); Neurospora crassa [Prodouz 1981, Vega 1975a]
- FAD (increases activity); Neurospora crassa [Nicholas 1960]
- FAD (stimulation); Azotobacter chroococcum [Vega 1973]
- flavin (0.4 mol of flavin per mol of enzyme); Escherichia coli [Coleman 1978a]
- flavin (little or no flavin associated with purified protein); Neurospora crassa [Prodouz 1981]
- FMN (0.01 mM, approx. 2fold increase in activity); Cyberlindnera jadinii [Sengupta 1997]
- NAD+ (substrate inhibition at high concentration, at low concentration required for full activity, maximum at 1 mM); Escherichia coli [Coleman 1978b]
- NAD+ (substrate inhibition at low concentration); Escherichia coli [Jackson 1981]
- NADH; Escherichia coli, Neurospora crassa, Azotobacter chroococcum, Derxia gummosa, Staphylococcus carnosus, Cyberlindnera jadinii [Coleman 1978a, MacDonald 1985, Cammack 1982, Jackson 1981, Coleman 1978b, Greenbaum 1978, Lafferty 1974, Nicholas 1960, Vega 1973, Wang 1986, Neubauer 1996, Sengupta 1997]
- NADH (enzyme is specific for NADPH, NADH reaction rate approx. 1% of NADPH rate); Escherichia coli [Lazzarini 1961]
- NADPH; Neurospora crassa, Azotobacter chroococcum, Derxia gummosa, Staphylococcus carnosus, Cyberlindnera jadinii [Prodouz 1981, Greenbaum 1978, Vega 1975a, Lafferty 1974, Vega 1973, Wang 1986, Neubauer 1996, Sengupta 1997]
- NADPH (enzyme is specific for NADPH, NADH reaction rate approx. 1% of NADPH rate); Escherichia coli [Lazzarini 1961]
- siroheme; Neurospora crassa [Prodouz 1981, Greenbaum 1978, Vega 1975a]

Metals and ions:
- Co2+; Rhizobium etli [Bueno 2005]
- copper; Cereibacter sphaeroides [Usov 2006]
- Cu2+ (depressed activity in Cu-deficient felt extracts, stimulates activity in extracts from Cu-deficient felts, depresses activity in extracts from control felts); Neurospora crassa [Nicholas 1960]
- Fe3+ (stimulates activity in Fe-deficient felt extracts); Neurospora crassa [Nicholas 1960]
- Iron (9-10 mol Fe per mol of enzyme, heme iron associated with siroheme moieties, nonheme iron involved in iron-sulfur centers); Neurospora crassa [Prodouz 1981]
- Iron (enzyme may contain a [2Fe-2S]-iron sulfur cluster); Escherichia coli [Cammack 1982]
- Magnesium (depressed activity in Mg-deficient felt extracts); Neurospora crassa [Nicholas 1960]
- Zinc (depressed activity in Zn-deficient felt extracts); Neurospora crassa [Nicholas 1960]

Activators (+):
- FMN (addition increases activity); Neurospora crassa [Nicholas 1960]
- FMN (no effect); Azotobacter chroococcum [Vega 1973]
- NAD+ (activation of hydroxylamine reduction at low concentrations); Escherichia coli [Jackson 1981]
- NAD+ (enzyme from crude extracts and purified enzyme requires NAD+ for full activity, maximal activation at 1 mM); Escherichia coli [Coleman 1978b]
- nitrate (2fold enhanced induction independently of the NH4+ concentration, growth stimulation is higher on nitrate than on nitrite); Bradyrhizobium sp. [Polcyn 2003]
- pyridoxine (stimulates activity in crude extracts from pyridoxine-deficient felts, no activation of purified enzyme); Neurospora crassa [Nicholas 1960]

Inhibitors (-):
- a progressive inhibition of activity is observed with increasing level of salinity; Brassica juncea [Nathawat 2005]
- intracellularly accumulated nitrite can inhibit nitrate uptake, addition of nitrite at concentrations above 5 mM is toxic and causes growth retardation; Bradyrhizobium sp. [Polcyn 2003]
- 1,10-phenanthroline; Escherichia coli, Neurospora crassa [Coleman 1978a, Lafferty 1974, Nicholas 1960]
- 1-cyclohexyl-3-(2-morpholinoethyl)-carbodiimide metho-p-toluenesulfonate (preincubation with NO2- completely protects); Derxia gummosa [Wang 1986]
- 2,2'-bipyridine; Escherichia coli, Neurospora crassa [Coleman 1978a, Nicholas 1960]
- 2,2'-bipyridine (1 mM, 40% inhibition, no inhibition if enzyme is preincubated with nitrite or NH2OH prior to adding the inhibitor); Derxia gummosa [Wang 1986]
- 2-heptyl-4-hydroxyquinoline N-oxide; Neurospora crassa [Nicholas 1960]
- 8-hydroxyquinoline; Neurospora crassa [Greenbaum 1978, Nicholas 1960]
- 8-hydroxyquinoline (1 mM, 96% inhibition); Derxia gummosa [Wang 1986]
- antimycin A (0.2 mM, 45% inhibition); Derxia gummosa [Wang 1986]
- arsenite; Neurospora crassa [Greenbaum 1978]
- arsenite (0.5 mM, 62% inhibition); Escherichia coli [Lazzarini 1961]
- arsenite (10 mM, 24% inhibition); Escherichia coli [Coleman 1978a]
- Atabrine; Neurospora crassa [Nicholas 1960]
- Carbamoyl phosphate; Azotobacter chroococcum [Vega 1973]
- CN-; Escherichia coli, Neurospora crassa [Coleman 1978a, Greenbaum 1978, Lafferty 1974, Nicholas 1960]
- CN- (0.01 mM, 40% inhibition, 0.1 mM, 93% inhibition); Azotobacter chroococcum [Vega 1973]
- CN- (0.02 mM, 88% inhibition); Escherichia coli [Lazzarini 1961]
- CN- (1 mM, 45% inhibition, no inhibition if enzyme is preincubated with nitrite or NH2OH prior to adding the inhibitor); Derxia gummosa [Wang 1986]
- CN- (1 mM, complete inhibition of activity in cytosolic extracts); Staphylococcus carnosus [Neubauer 1996]
- CO (almost complete inhibition); Neurospora crassa [Greenbaum 1978]
- CO (competitive vs. nitrite); Azotobacter chroococcum [Vega 1973]
- Cyanate; Azotobacter chroococcum [Vega 1973]
- dinitrophenol; Derxia gummosa [Wang 1986]
- Diquinolyl; Neurospora crassa [Nicholas 1960]
- EDTA; Neurospora crassa [Nicholas 1960]
- Hydrazine sulfate (complete inhibition); Neurospora crassa [Nicholas 1960]
- hydroxylamine; Neurospora crassa [Lafferty 1974]
- hydroxylamine (competitive vs. nitrite); Derxia gummosa [Wang 1986]
- Iodine; Derxia gummosa [Wang 1986]
- iodoacetate (64% inhibition); Cyberlindnera jadinii [Sengupta 1997]
- Iodosobenzoate; Neurospora crassa [Nicholas 1960]
- KCN; Neurospora crassa [Lafferty 1974]
- KCNS (0.1 mM, 90% inhibition of NH2OH reductase activity, nitrite reductase activity is not affected); Derxia gummosa [Wang 1986]
- N-ethylmaleimide (0.1 mM, 52% inhibition); Derxia gummosa [Wang 1986]
- N-ethylmaleimide (1 mM, 64% inhibition after 5 min, reduced glutathione restores activity to 94%); Cyberlindnera jadinii [Sengupta 1997]
- Na2S; Neurospora crassa [Lafferty 1974]
- NAD(P)H; Neurospora crassa [Lafferty 1974]
- NAD(P)H (inactivation after preincubation, presence of nitrite protects from inactivation); Azotobacter chroococcum [Vega 1973]
- NAD(P)H in vitro inactivation after preincubation for 5-10 min in the presence of FAD; Neurospora crassa [Vega 1975b]
- NAD+ (hydroxylamine reduction, substrate inhibition at low concentration, mixed inhibition vs. NADH); Escherichia coli [Jackson 1981]
- NAD+ (substrate inhibition at high concentration, required for full activity at low concentrations, maximum at 1 mM); Escherichia coli [Coleman 1978b]
- NADP+ (0.06 mM, 13% inhibition, 0.27 mM, 43% inhibition); Escherichia coli [Lazzarini 1961]
- NaN3; Escherichia coli, Azotobacter chroococcum [Coleman 1978a, Vega 1973]
- naphthoquinone; Neurospora crassa [Nicholas 1960]
- NH2OH (competitive vs. NO2-); Derxia gummosa [Wang 1986]
- NH4+ (inhibits under aerobic and anaerobic conditions); Bradyrhizobium sp. [Polcyn 2003]
- nitrite; Rhizobium etli [Bueno 2005]
- nitrite (competitive vs. hydroxylamine); Derxia gummosa [Wang 1986]
- nitrite (substrate inhibition with increasing concentrations, complete inhibition with 50 mM nitrite); Staphylococcus carnosus [Neubauer 1996]
- O2 (enzyme activity under anaerobic conditions is 2fold higher than under aerobic conditions); Bradyrhizobium sp. [Polcyn 2003]
- p-chloromercuribenzoate; Neurospora crassa [Greenbaum 1978]
- p-chloromercuribenzoate (0.001 mM, 83% inhibition); Escherichia coli [Lazzarini 1961]
- p-chloromercuribenzoate (0.02 mM, complete inactivation, partially prevented by 10 mM cysteine); Escherichia coli [Coleman 1978a]
- p-chloromercuribenzoate (0.1 mM, 60% inhibition); Derxia gummosa [Wang 1986]
- p-chloromercuribenzoate (1 mM, 79% inhibition after 5 min, dithiothreitol completely reverses activity, reduced glutathione, L-cysteine and 2-mercaptoethanol reverse activity to 86%, 64% and 82% respectively); Cyberlindnera jadinii [Sengupta 1997]
- p-chloromercuribenzoate (completely reversed by glutathione); Neurospora crassa [Nicholas 1960]
- p-hydroxymercuribenzoate (0.01 mM, 42% inhibition, 0.1 mM, complete inhibition); Azotobacter chroococcum [Vega 1973]
- p-hydroxymercuribenzoate (very potent inhibitor, inhibition can be reversed by either cysteine or glutathione); Neurospora crassa [Lafferty 1974]
- Rose bengal (preincubation with NO2- completely protects); Derxia gummosa [Wang 1986]
- rotenone (0.1 mM, 56% inhibition); Derxia gummosa [Wang 1986]
- salicylic acid; Neurospora crassa [Nicholas 1960]
- SO32-; Neurospora crassa [Greenbaum 1978]
- SO32- (1 mM, 22% inhibition); Escherichia coli [Coleman 1978a]
- Sodium diethyldithiocarbamate; Neurospora crassa [Nicholas 1960]
- sodium disulfite; Neurospora crassa [Lafferty 1974]
- Thiourea; Neurospora crassa [Nicholas 1960]

Ki:
- 0.000032 mM for CO; Azotobacter chroococcum [Vega 1973]
- 0.002 mM for p-hydroxymercuribenzoate; Neurospora crassa [Lafferty 1974]
- 0.005 mM for KCN; Neurospora crassa [Lafferty 1974]
- 0.52 mM for NO2-; Derxia gummosa [Wang 1986]
- 2 mM for 1,10-phenanthroline; Neurospora crassa [Lafferty 1974]
- 2 mM for sodium disulfite; Neurospora crassa [Lafferty 1974]
- 24 mM for NH2OH; Derxia gummosa [Wang 1986]
- 5 mM for Sodium sulfide; Neurospora crassa [Lafferty 1974]
- 6 mM for hydroxylamine; Neurospora crassa [Lafferty 1974]

KM:
- 0.00002 mM for FAD; Neurospora crassa [Prodouz 1981]
- 0.000045 mM for FAD; [Candida] nitratophila [Hatefi 1976]
- 0.0001 mM for FAD; Neurospora crassa [Lafferty 1974]
- 0.0048 mM for NO2-; Derxia gummosa [Wang 1986]
- 0.005 mM for NO2-; Escherichia coli [Coleman 1978b]
- 0.0055 mM for NO2-; Azotobacter chroococcum [Vega 1973]
- 0.0063 mM for NADH (+ NO2-); Derxia gummosa [Wang 1986]
- 0.0075 mM for NO2-; Neurospora crassa [Prodouz 1981]
- 0.01 mM for NO2- (cosubstrate NADPH or NADH); Neurospora crassa [Lafferty 1974]
- 0.015 mM for NADH; Azotobacter chroococcum [Vega 1973]
- 0.015 mM for NADPH; Neurospora crassa [Prodouz 1981]
- 0.016 mM for NADH (in presence of 1 mM NAD+ and 2 mM NO2-); Escherichia coli [Coleman 1978b]
- 0.019 mM for nitrite; [Candida] nitratophila [Hatefi 1976]
- 0.05 mM for FAD; Neurospora crassa [Nicholas 1960]
- 0.05 mM for FMN; Neurospora crassa [Nicholas 1960]
- 0.1 mM for NO2-; Neurospora crassa [Nicholas 1960]
- 0.15 mM for NADH (+ hydroxylamine); Derxia gummosa [Wang 1986]
- 0.4 mM for NO2-; Escherichia coli [Lazzarini 1961]
- 0.8 mM for NO2- (+ dithionite); Neurospora crassa [Lafferty 1974]
- 2.5 mM for hydroxylamine; Neurospora crassa [Lafferty 1974]
- 5.3 mM for hydroxylamine; Escherichia coli, Derxia gummosa [Coleman 1978b, Wang 1986]

kcat:
- 130 s-1 for NO2-; Neurospora crassa [Greenbaum 1978]

Specific activity:
- 0.0000205 µmol/min/mg (after 96 h incubation under anaerobic conditions, in a medium amended with nitrite); Rhizobium etli [Bueno 2005]
- 0.000508 µmol/min/mg (after 96 h incubation under anaerobic conditions, in a medium amended without nitrite); Rhizobium etli [Bueno 2005]
- 0.0523 µmol/min/mg; Neurospora crassa [Nicholas 1960]
- 0.06 µmol/min/mg (activity under aerobic conditions in presence of NH4+); Bradyrhizobium sp. [Polcyn 2003]
- 0.065 µmol/min/mg (activity in cells grown anaerobically in the presence of 20 mM NO2-); Staphylococcus carnosus [Neubauer 1996]
- 0.079 µmol/min/mg (activity in cells grown anaerobically in the presence of 20 mM NO3-); Staphylococcus carnosus [Neubauer 1996]
- 0.1 µmol/min/mg (activity under aerobic conditions); Bradyrhizobium sp. [Polcyn 2003]
- 0.13 µmol/min/mg (activity under anaerobic conditions in presence of NH4+); Bradyrhizobium sp. [Polcyn 2003]
- 0.18 µmol/min/mg; Escherichia coli [Lazzarini 1961]
- 0.18 µmol/min/mg (activity under anaerobic conditions); Bradyrhizobium sp. [Polcyn 2003]
- 0.35 µmol/min/mg (activity in cytosolic extracts); Staphylococcus carnosus [Neubauer 1996]
- 0.422 µmol/min/mg (reduction of NO2-); Derxia gummosa [Wang 1986]
- 0.504 µmol/min/mg (activity in cytosolic extracts from cells grown anaerobically with 1 mM nitrite); Staphylococcus carnosus [Neubauer 1996]
- 0.52 µmol/min/mg (NADH + NO2-); Neurospora crassa [Lafferty 1974]
- 0.73 µmol/min/mg (NADPH + NO2-); Neurospora crassa [Lafferty 1974]
- 0.868 µmol/min/mg (reduction of hydroxylamine); Derxia gummosa [Wang 1986]
- 14.6 µmol/min/mg (activity in extracts from aerobic grown cells); Bacillus subtilis [Nakano 1998]
- 16.7 µmol/min/mg; Escherichia coli [Coleman 1978a]
- 17300 µmol/min/mg (activity in crude extracts of cells grown in the presence of 50 mM ammonium sulfate); Cyberlindnera jadinii [Sengupta 1997]
- 1800 µmol/min/mg (activity in crude extracts of cells grown in the presence of 50 mM urea); Cyberlindnera jadinii [Sengupta 1997]
- 24000 µmol/min/mg (activity in crude extracts of cells grown in the presence of 50 mM asparagine); Cyberlindnera jadinii [Sengupta 1997]
- 26.9 µmol/min/mg; Neurospora crassa [Greenbaum 1978]
- 33.4 µmol/min/mg (activity in extracts from anaerobic grown cells); Bacillus subtilis [Nakano 1998]
- 5900 µmol/min/mg (activity in crude extracts of cells grown in the presence of 50 mM glutamine); Cyberlindnera jadinii [Sengupta 1997]
- 60000 µmol/min/mg (activity in crude extracts of cells grown in the presence of 50 mM potassium nitrate); Cyberlindnera jadinii [Sengupta 1997]

Localisation:
- cell associated; Escherichia coli [Coleman 1978a, Lazzarini 1961]
- cytosol; Staphylococcus carnosus [Neubauer 1996]
- cytosol (no activity detected in membrane fraction); Bacillus subtilis [Nakano 1998]

Source tissue:
- cell culture (free-living cells, yeast extract/mannitol medium); Bradyrhizobium sp. [Polcyn 2003]
- ectomycorrhiza; Hebeloma cylindrosporum [Jargeat 2003]
- mycelium; Neurospora crassa [Greenbaum 1978]
- mycelium (nitrate-grown); Hebeloma cylindrosporum [Jargeat 2003]

Variants:
- Mutant nir-Ptac is constructed by replacing self promoter of nir BD operon encoding subunits of nitrite reductase by tac promoter to make the expression of nir BD higher and constitutive. The nitrite reductase activity of nir-Ptac is approximately twice as high as the wild type enzyme.; Escherichia coli [Sar 2005]
- mutant pnrfA::cat is motile and lacks benzyl-viologen-dependent nitrite reductase activity; Campylobacter jejuni [Pittman 2007]
- I289A (mutant with decrease in NiR activity); Cereibacter sphaeroides [Usov 2006]
- I289V (mutant with slight increase in NiR activity); Cereibacter sphaeroides [Usov 2006]

Subunits:
- dimer (2 * 140000, SDS-PAGE); Neurospora crassa [Prodouz 1981]
- dimer (2 * 88000, SDS-PAGE); Escherichia coli [Coleman 1978a]

Molecular weight:
- 140000 Da (2 * 140000, SDS-PAGE); Neurospora crassa [Prodouz 1981]
- 190000 Da (glycerol density gradient centrifugation); Escherichia coli [Coleman 1978a]
- 289400 Da (deduced from amino acid composition); Neurospora crassa [Prodouz 1981]
- 290000 Da (gel filtration, sucrose density gradient centrifugation); Neurospora crassa [Lafferty 1974]
- 67000 Da (sucrose density gradient centrifugation); Azotobacter chroococcum [Vega 1973]
- 88000 Da (2 * 88000, SDS-PAGE); Escherichia coli [Coleman 1978a]

pH optimum:
- 7.5; Neurospora crassa [Lafferty 1974]
- 7.5 (assay at); Bradyrhizobium sp. [Polcyn 2003]
- 7.5-8.5; Escherichia coli [Lazzarini 1961]
- 7.6; Neurospora crassa [Nicholas 1960]
- 8.5; Derxia gummosa [Wang 1986]

pH range:
- 4-11 (pH 4.0: 40% activity, pH 11.0: 70% activity); Neurospora crassa [Nicholas 1960]
- 6.5-9.5 (pH 6.5: about 50% activity, pH 9.5: about 15% activity); Escherichia coli [Lazzarini 1961]

Temperature optimum:
- 30 °C (assay at); Bradyrhizobium sp. [Polcyn 2003]

Thermal stability:
- 40 °C (80% activity is lost after 4 min); Neurospora crassa [Lafferty 1974]

Stability:
- dialysis against water or a variety of buffers deactivates; Neurospora crassa [Nicholas 1960]
- dialysis for 15 h against 1 mM cyanide, 1 mM 8-hydroxyquinoline or 1 mM EDTA followed by dialysis against 0.05 M phosphate buffer, no decrease in activity; Escherichia coli [Lazzarini 1961]

Storage:
- -17°C, overnight, 50% loss of activity; Neurospora crassa [Nicholas 1960]

Cloning:
- expression in Escherichia coli; Escherichia coli [MacDonald 1985]
- expression in Escherichia coli as lacZ transcriptional fusion; Escherichia coli [Tyson 1997]
- gene nir1, DNA and amino acid sequence determination and analysis, gene nir1 is part of the nitrate assimilation gene cluster together with genes encoding a high-affinity nitrate transporter and a nitrate reductase, the intergenic region could also act as bidirectional promotor, organisation of coding sequences; Hebeloma cylindrosporum [Jargeat 2003]

Purification:
- ammonium sulfate, DEAE-cellulose, DEAE-Sephadex; Escherichia coli [Coleman 1978a]

Application:
- analysis microplate high-throughput nitrite reductase assay; Cyberlindnera jadinii [McNally 1997]

Enzyme: EC 1.7.1.4: nitrite reductase [NAD(P)H].
Synonyms: assimilitory nitrite reductase, copper-containing Nir, copper-containing nitrite reductase, NAD(P)H:nitrite oxidoreductase, NADH-nitrite oxidoreductase, NADPH-nitrite reductase, NiR, NirK, nitrite reductase, nitrite reductase (reduced nicotinamide adenine dinucleotide (phosphate)), nitrite reductase [NAD(P)H2], NrfA reductase
KEGG pathways: Microbial metabolism in diverse environments; Nitrogen metabolism
MetaCyc pathways: alkylnitronates degradation; nitrate reduction V (assimilatory); protein S-nitrosylation and denitrosylation
Protein:
- [Candida] nitratophila, Escherichia coli, Escherichia coli OR75Ch15, Escherichia coli Bn, Neurospora crassa, Azotobacter chroococcum, Derxia gummosa, Staphylococcus carnosus, Cyberlindnera jadinii, Bacillus subtilis, Rhizobium etli, Rhizobium etli CFN 42, Nitrosomonas europaea, Nitrosospira briensis, Nitrosospira briensis 128, Nitrosospira multiformis, Nitrosospira tenuis, Cereibacter sphaeroides, Escherichia coli W3110 / ATCC 27325, Campylobacter jejuni, Campylobacter jejuni NCTC 11168 [Hatefi 1976, Coleman 1978a, Cammack 1982, Lazzarini 1961, Prodouz 1981, Greenbaum 1978, Vega 1975a, Vega 1975b, Lafferty 1974, Nicholas 1960, Vega 1973, Wang 1986, Neubauer 1996, Tyson 1997, Sengupta 1997, McNally 1997, Nakano 1998, Bueno 2005, Garbeva 2007, Usov 2006, Sar 2005, Pittman 2007]
- K12; Escherichia coli [MacDonald 1985, Jackson 1981, Coleman 1978b]
- Lupinus, strain USDA 3045; Bradyrhizobium sp. [Polcyn 2003]
- cultivar RH-30; Brassica juncea [Nathawat 2005]
- strains 40KI, B6, En13, NpAV and AF; Nitrosospira sp. [Garbeva 2007]
- nir1 (Q9UVH8) (nir1; symbiotic basidomycete, 3 wild-type haploid strains, progenies of the HC1 dikaryotic strain GCA6, gene nar1); Hebeloma cylindrosporum [Jargeat 2003]
Names used:
- copper-containing Nir; Rhizobium etli [Bueno 2005]
- copper-containing nitrite reductase; Cereibacter sphaeroides [Usov 2006]
- NiR; Bradyrhizobium sp., Cereibacter sphaeroides, Brassica juncea [Polcyn 2003, Usov 2006, Nathawat 2005]
- NirK; Rhizobium etli, Nitrosomonas europaea, Nitrosospira sp., Nitrosospira briensis, Nitrosospira multiformis, Nitrosospira tenuis [Bueno 2005, Garbeva 2007]
- nitrite reductase; Hebeloma cylindrosporum, Bradyrhizobium sp. [Jargeat 2003, Polcyn 2003]
- NrfA reductase; Campylobacter jejuni [Pittman 2007]

References:
[Hatefi 1976] Hatefi, Y.; Stiggall, D.L. Metal-containing flavoprotein dehydrogenases (1976), The Enzymes, 3rd Ed. (Boyer, P. D. , ed. ), 13, 175-297.
[Coleman 1978a] Coleman, K.J.; Cornish-Bowden, A.; Cole, J.A. Purification and properties of nitrite reductase from Escherichia coli K12 (1978), Biochem. J., 175, 483-493.
[MacDonald 1985] MacDonald, H.; Cole, J. Molecular cloning and functional analysis of the cysG and nirB genes of Escherichia coli K12, two closely-linked genes required for NADH-dependent nitrite reductase activity (1985), Mol. Gen. Genet., 200, 328-334.
[Cammack 1982] Cammack, R.; Jackson, R.H.; Cornish-Bowden, A.; Cole, J.A. Electron-spin-resonance studies of the NADH-dependent nitrite reductase from Escherichia coli K12 (1982), Biochem. J., 207, 333-339.
[Jackson 1981] Jackson, R.H.; Cole, J.A.; Cornish-Bowden, A. The steady-state kinetics of the NADH-dependent nitrite reductase from Escherichia coli K12 (1981), Biochem. J., 199, 171-178.
[Coleman 1978b] Coleman, K.J.; Cornish-Bowden, A.; Cole, J.A. Activation of nitrite reductase from Escherichia coli K12 by oxidized nicotinamide-adenine dinucleotide (1978), Biochem. J., 175, 495-499.
[Lazzarini 1961] Lazzarini, R.A.; Atkinson, D.E. A triphosphopyridine nucleotide-specific nitrite reductase from Escherichia coli (1961), J. Biol. Chem., 236, 3330-3335.
[Prodouz 1981] Prodouz, K.N.; Garrett, R.H. Neurospora crassa NAD(P)H-nitrite reductase. Studies on its composition and structure (1981), J. Biol. Chem., 256, 9711-9717.
[Greenbaum 1978] Greenbaum, P.; Prodouz, K.N.; Garrett, R.H. Preparation and some properties of homogeneous Neurospora crassa assimilatory NADPH-nitrite reductase (1978), Biochim. Biophys. Acta, 526, 52-64.
[Vega 1975a] Vega, J.M.; Garrett, R.H. Siroheme: a prosthetic group of the Neurospora crassa assimilatory nitrite reductase (1975), J. Biol. Chem., 250, 7980-7989.
[Vega 1975b] Vega, J.M.; Greenbaum, P.; Garrett, R.H. Studies on the in vitro inactivation of the Neurospora crassa assimilatory nitrite reductase in the presence of reduced pyridine nucleotides plus flavin (1975), Biochim. Biophys. Acta, 377, 251-257.
[Lafferty 1974] Lafferty, M.A.; Garrett, R.H. Purification and properties of the Neurospora crassa assimilatory nitrite reductase (1974), J. Biol. Chem., 249, 7555-7567.
[Nicholas 1960] Nicholas, D.J.D.; Medina, A.; Jones, O.T.G. A nitrite reductase from Neurospora crassa (1960), Biochim. Biophys. Acta, 37, 468-476.
[Vega 1973] Vega, J.M.; Guerrero, M.G.; Leadbetter, E.; Losada, M. Reduced nicotinamide-adenine dinucleotide-nitrite reductase from Azotobacter chroococcum (1973), Biochem. J., 133, 701-708.
[Wang 1986] Wang, R.; Nicholas, D.J.D. Some properties of nitrite and hydroxylamine reductases from Derxia gummosa (1986), Phytochemistry, 25, 2463-2469.
[Neubauer 1996] Neubauer, H.; Goetz, F. Physiology and interaction of nitrate and nitrite reduction in Staphylococcus carnosus (1996), J. Bacteriol., 178, 2005-2009.
[Tyson 1997] Tyson, K.; Busby, S.; Cole, J. Catabolite regulation of two Escherichia coli operons encoding nitrite reductases: role of the Cra protein (1997), Arch. Microbiol., 168, 240-244.
[Sengupta 1997] Sengupta, S.; Shaila, M.S.; Rao, G.R. In vitro and in vivo regulation of assimilatory nitrite reductase from Candida utilis (1997), Arch. Microbiol., 168, 215-224.
[McNally 1997] McNally, N.; Liu, X.Y.; Choudary, P.V. A high-throughput assay format for determination of nitrate reductase and nitrite reductase enzyme activities (1997), Appl. Biochem. Biotechnol., 62, 29-36.
[Nakano 1998] Nakano, M.M.; Hoffmann, T.; Zhu, Y.; Jahn, D. Nitrogen and oxygen regulation of Bacillus subtilis nasDEF encoding NADH-dependent nitrite reductase by TnrA and ResDE (1998), J. Bacteriol., 180, 5344-5350.
[Jargeat 2003] Jargeat, P.; Rekangalt, D.; Verner, M.C.; Gay, G.; Debaud, J.C.; Marmeisse, R.; Fraissinet-Tachet, L. Characterisation and expression analysis of a nitrate transporter and nitrite reductase genes, two members of a gene cluster for nitrate assimilation from the symbiotic basidiomycete Hebeloma cylindrosporum (2003), Curr. Genet., 43, 199-205.
[Polcyn 2003] Polcyn, W.; Lucinski, R. Aerobic and anaerobic nitrate and nitrite reduction in free-living cells of Bradyrhizobium sp. (Lupinus) (2003), FEMS Microbiol. Lett., 226, 331-337.
[Bueno 2005] Bueno, E.; Gomez-Hernandez, N.; Girard, L.; Bedmar, E.J.; Delgado, M.J. Function of the Rhizobium etli CFN42 nirK gene in nitrite metabolism (2005), Biochem. Soc. Trans., 33, 162-163.
[Garbeva 2007] Garbeva, P.; Baggs, E.M.; Prosser, J.I. Phylogeny of nitrite reductase (nirK) and nitric oxide reductase (norB) genes from Nitrosospira species isolated from soil (2007), FEMS Microbiol. Lett., 266, 83-89.
[Usov 2006] Usov, O.M.; Sun, Y.; Grigoryants, V.M.; Shapleigh, J.P.; Scholes, C.P. EPR-ENDOR of the Cu(I)NO Complex of Nitrite Reductase (2006), J. Am. Chem. Soc., 128, 13102-13111.
[Sar 2005] Sar, C.; Mwenya, B.; Santoso, B.; Takaura, K.; Morikawa, R.; Isogai, N.; Asakura, Y.; Toride, Y.; Takahashi, J. Effect of Escherichia coli wild type or its derivative with high nitrite reductase activity on in vitro ruminal methanogenesis and nitrate/nitrite reduction (2005), J. Anim. Sci., 83, 644-652.
[Nathawat 2005] Nathawat, N.S.; Kuhad, M.S.; Goswami, C.L.; Patel, A.L.; Kumar, R. Nitrogen-metabolizing enzymes: Effect of nitrogen sources and saline irrigation (2005), J. Plant Nutr., 28, 1089-1101.
[Pittman 2007] Pittman, M.S.; Elvers, K.T.; Lee, L.; Jones, M.A.; Poole, R.K.; Park, S.F.; Kelly, D.J. Growth of Campylobacter jejuni on nitrate and nitrite: electron transport to NapA and NrfA via NrfH and distinct roles for NrfA and the globin Cgb in protection against nitrosative stress (2007), Mol. Microbiol., 63, 575-590.